Rhamnolipid biosynthesis in Pseudomonas aeruginosa (strain ATCC 15692 / DSM 22644 / CIP 104116 / JCM 14847 / LMG 12228 / 1C / PRS 101 / PAO1)

Class: Lipid metabolism

Member: 3-(3-hydroxydecanoyloxy)decanoate synthase, gene rhlA (PA3479), UniProt Q51559, EC 2.3.1.-
  2 (3R)-hydroxydecanoyl-[ACP] + H2O = (3R)-3-[(3R)-3-hydroxydecanoyloxy]decanoate + 2 holo-[ACP] + H(+) [RHEA:55592] PMID:18326581
  Evidence for the pathway: experimental (PMID:18326581)
Member: Rhamnolipids biosynthesis 3-oxoacyl-[acyl-carrier-protein] reductase, gene rhlG (PA3387), UniProt Q9RPT1, EC 1.1.1.100
  a (3R)-hydroxyacyl-[ACP] + NADP(+) = a 3-oxoacyl-[ACP] + NADPH + H(+) [RHEA:17397]
  Function: Required for the synthesis of the beta-hydroxy acid moiety of rhamnolipids.
